MNXR179864: R_R07733_c

Reaction: 11 formononetin (MNXM1232) = 8 ononin (MNXM733814)
Not balanced or not checked.
Compounds:
- formononetin (MNXM1232; chebi:77688), C16H11O4, charge -1, SMILES COC1=CC=C(C2=COC3=CC([O-])=CC=C3C2=O)C=C1
- ononin (MNXM733814; chebi:7775), C22H22O9, charge 0, SMILES COC1=CC=C(C2=COC3=CC(O[C@@H]4O[C@H](CO)[C@@H](O)[C@H](O)[C@H]4O)=CC=C3C2=O)C=C1

The same reaction in each source database:
- ModelSEED rxn31525 (R_R07733_c): 8 Ononin = 11 H+ + 11 Formononetin
- ModelSEED rxn31526 (R_R07733_p): 8 Ononin = 11 H+ + 11 Formononetin
